Curated chemical-gene interactions, Comparative Toxicogenomics Database
Organism: Cricetulus griseus

Interactions in context:
- [SOD1 protein co-treated with CAT protein co-treated with the compound] inhibits the reaction [Asbestos, Crocidolite results in increased activity of ODC1 protein] (PMID 1846307)
- [SOD1 protein co-treated with CAT protein co-treated with the compound] inhibits the reaction [Asbestos, Crocidolite results in increased expression of ODC1 mRNA] (PMID 1846307)
- [SOD1 protein co-treated with CAT protein co-treated with the compound] inhibits the reaction [Asbestos, Serpentine results in increased activity of ODC1 protein] (PMID 1846307)
- [SOD1 protein co-treated with CAT protein co-treated with the compound] inhibits the reaction [Asbestos, Serpentine results in increased expression of ODC1 mRNA] (PMID 1846307)
- [SOD1 protein co-treated with CAT protein] inhibits the reaction [the compound inhibits the reaction [[XDH protein co-treated with Xanthine] results in increased activity of ODC1 protein]] (PMID 1846307)
- [SOD1 protein co-treated with CAT protein] inhibits the reaction [the compound inhibits the reaction [[XDH protein co-treated with Xanthine] results in increased expression of ODC1 mRNA]] (PMID 1846307)
- the compound inhibits the reaction [cadmium acetate results in increased mutagenesis of HPRT1 gene] (PMID 8951241)
- the compound inhibits the reaction [Asbestos, Serpentine results in increased activity of ODC1 protein] (PMID 1846307)
- the compound inhibits the reaction [[XDH protein co-treated with Xanthine] results in increased activity of ODC1 protein] (PMID 1846307)

Effects on cell and tissue processes:
- the compound inhibits the reaction [cadmium acetate results in decreased cell population proliferation], in CHO Cells (PMID 8951241)

Compound: Mannitol (MeSH D008353)
